MNXR198438: reaction in the MetaNetX namespace

Reaction: deoxyadlupulone + a reduced two electron carrier + O2 = adhumulone + Acceptor + H2O
Not balanced or not checked.
Compounds:
- deoxyadlupulone (MNXM117860; chebi:134354), C21H30O4, charge 0, SMILES CCC(C)C(=O)C1=C(O)C(CC=C(C)C)=C(O)C(CC=C(C)C)=C1O
- a reduced two electron carrier (MNXM36; metacycM:Donor-H2), H4*, charge 0, SMILES [H][*]([H])([H])[H]
- O2 (MNXM735438; chebi:15379), O2, charge 0, SMILES O=O
- adhumulone (MNXM1372342; seedM:cpd33574), C21H28O5, charge -2, SMILES CCC(C)C(=O)C1=C([O-])[C@@](O)(CC=C(C)C)C([O-])=C(CC=C(C)C)C1=O
- Acceptor (MNXM8975; keggC:C00028)
- H2O (WATER; mnx:WATER), H2O, charge 0, SMILES [H]O[H]
EC numbers: 1.14.99.M4

The same reaction in each source database:
- ModelSEED rxn42334: O2 + Donor-H2 + 4,6--diprenylphlormethylbutanophenone = H2O + Acceptor + adhumulone
